Glycolysis/Gluconeogenesis in Escherichia coli SE15
Subsystem of iECSF_1327, a genome-scale metabolic model of Escherichia coli SE15. It holds 22 reactions and 32 genes.

1. Enolase (ENO), EC 4.2.1.11
   D-Glycerate 2-phosphate ⇌ H2O + Phosphoenolpyruvate  (cytosol)
   Genes: ECSF_2572

2. Pyruvate kinase (PYK), EC 2.7.1.40
   ADP + H+ + Phosphoenolpyruvate → ATP + Pyruvate  (cytosol)
   Genes: ECSF_1712 or ECSF_1536

3. Pyruvate dehydrogenase (PDH), EC 1.8.1.4, 1.2.1.51, 1.2.4.1, 2.3.1.12
   Coenzyme A + Nicotinamide adenine dinucleotide + Pyruvate → Acetyl-CoA + CO2 + Nicotinamide adenine dinucleotide - reduced  (cytosol)
   Genes: ECSF_0127 and ECSF_0128 and ECSF_0129

4. Phosphoenolpyruvate synthase (PPS), EC 2.7.9.2
   ATP + H2O + Pyruvate → AMP + 2 H+ + Phosphoenolpyruvate + Phosphate  (cytosol)
   Genes: ECSF_1562

5. Glucose-1-phosphatase (G1PPpp), EC 3.1.3.10
   D-Glucose 1-phosphate + H2O → D-Glucose + Phosphate  (periplasm)
   Genes: ECSF_0908

6. Phosphoglycerate mutase (PGM), EC 5.4.2.1, 5.4.2.11, 5.4.2.12
   D-Glycerate 2-phosphate ⇌ 3-Phospho-D-glycerate  (cytosol)
   Genes: ECSF_3448 or ECSF_4330 or ECSF_0681

7. Phosphoglycerate kinase (PGK), EC 2.7.2.3
   3-Phospho-D-glycerate + ATP ⇌ 3-Phospho-D-glyceroyl phosphate + ADP  (cytosol)
   Genes: ECSF_2718

8. Glyceraldehyde-3-phosphate dehydrogenase (GAPD), EC 1.2.1.12, 1.2.1.59
   Glyceraldehyde 3-phosphate + Nicotinamide adenine dinucleotide + Phosphate ⇌ 3-Phospho-D-glyceroyl phosphate + H+ + Nicotinamide adenine dinucleotide - reduced  (cytosol)
   Genes: ECSF_1640

9. Fructose 6-phosphate aldolase (F6PA), EC 4.1.2
   D-Fructose 6-phosphate ⇌ Dihydroxyacetone + Glyceraldehyde 3-phosphate  (cytosol)
   Genes: ECSF_0749 or ECSF_3808

10. Fructose-bisphosphate aldolase (FBA), EC 4.1.2.13
   D-Fructose 1,6-bisphosphate ⇌ Dihydroxyacetone phosphate + Glyceraldehyde 3-phosphate  (cytosol)
   Genes: ECSF_1979 or ECSF_1634 or ECSF_2717

11. Triose-phosphate isomerase (TPI), EC 5.3.1.1
   Dihydroxyacetone phosphate ⇌ Glyceraldehyde 3-phosphate  (cytosol)
   Genes: ECSF_3779

12. Glucose-6-phosphate phosphatase (G6PP), EC 3.1.3.9, 3.1.3.58
   D-Glucose 6-phosphate + H2O → D-Glucose + Phosphate  (cytosol)
   Genes: ECSF_0746

13. Hexokinase (D-glucose:ATP) (HEX1), EC 2.7.1.1, 2.7.1.2
   ATP + D-Glucose → ADP + D-Glucose 6-phosphate + H+  (cytosol)
   Genes: ECSF_2258

14. Glucose-6-phosphate isomerase (PGI), EC 5.3.1.9
   D-Glucose 6-phosphate ⇌ D-Fructose 6-phosphate  (cytosol)
   Genes: ECSF_3882

15. Phosphofructokinase (PFK), EC 2.7.1.11
   ATP + D-Fructose 6-phosphate → ADP + D-Fructose 1,6-bisphosphate + H+  (cytosol)
   Genes: ECSF_3776 or ECSF_1585

16. Fructose-bisphosphatase (FBP), EC 3.1.3.11
   D-Fructose 1,6-bisphosphate + H2O → D-Fructose 6-phosphate + Phosphate  (cytosol)
   Genes: ECSF_3785 or ECSF_4121 or ECSF_2727

17. 1,4-alpha-glucan branching enzyme (glycogen -> bglycogen) (GLBRAN2), EC 2.4.1.18
   Glycogen → Branching glycogen  (cytosol)
   Genes: ECSF_3253

18. Glycogen phosphorylase (GLCP2), EC 2.4.1.1
   Branching glycogen + Phosphate → D-Glucose 1-phosphate  (cytosol)
   Genes: ECSF_3239

19. Glucose-1-phosphate adenylyltransferase (GLGC), EC 2.7.7.27
   ATP + D-Glucose 1-phosphate + H+ → ADPglucose + Diphosphate  (cytosol)
   Genes: ECSF_3251

20. Glycogen synthase (ADPGlc) (GLCS1), EC 2.4.1.21
   ADPglucose → ADP + Glycogen + H+  (cytosol)
   Genes: ECSF_3250

21. Glycogen phosphorylase (GLCP)
   Glycogen + Phosphate → D-Glucose 1-phosphate  (cytosol)
   Genes: ECSF_3239

22. Glycogen debranching enzyme (bglycogen -> glycogen) (GLDBRAN2), EC 2.4.1.18
   Branching glycogen → Glycogen  (cytosol)
   Genes: ECSF_3252